Vps33a (MGI:MGI:1924823)
Organism: Mus musculus
Type: Gene Ontology causal activity model

Annotated activities:
- Vps33a acts causally upstream of or within pigmentation [mutant phenotype: PMID 4777306]
- Vps33a acts causally upstream of or within regulation of developmental pigmentation [mutant phenotype: PMID 12538872]
- Vps33a acts causally upstream of or within vesicle-mediated transport [sequence orthology: PMID 15790593]
- Vps33a acts causally upstream of or within platelet formation [mutant phenotype: PMID 12538872]